MNXR119655: reaction in the MetaNetX namespace

Reaction: Fe(2+) (MNXM1370983) = Fe(3+) (MNXM1370984) + e(-) (MNXM861)
Not balanced or not checked.

The same reaction in each source database:
- MetaCyc RXN-15826: Fe3+ + E- => Fe2+
- ModelSEED rxn45175: Fe+3 + e- = Fe+2
